Comp1FlowPlus_0 (Physiome JSim model)

MODEL NUMBER: 0282 MODEL NAME: Comp1FlowPlus SHORT DESCRIPTION: Models single compartment with inflowing and outflowing concentration of a single substance. END Diagram
+-----------------------------+ Flow*Cin ---> C ---> Flow*Cout | Volume | Cout = C | instantaneously well mixed | +-----------------------------+
DETAILED DESCRIPTION: A Flow carries an inflow concentration, Cin, into a one compartment model with a given Volume. Cin is constantly and instantaneously well mixed becoming C, the concentration in the compartment. C empties out of the compartment and is designated Cout. No reactions occur in this system. For a constant concentration of inflowing material the analytic solution is given. Various methods for checking the calculations in a model are illustrated: (1) comparison with an analytic solution, (2) two methods of calculating the amount of material in a compartment with flow, (3) comparison of the running integrals of inflow and outflow concentrations, and (4) calculation of the system transit time of a compartment model with flow by two different methods.
SHORTCOMINGS/GENERAL COMMENTS: - None.
KEY WORDS: Course, compartment, compartmental, tutorial, flow
REFERENCES: None.
REVISION HISTORY:
JSim SOFTWARE COPYRIGHT AND REQUEST FOR ACKNOWLEDGMENT OF USE:
JSim software was developed with support from NIH grants HL088516, and HL073598. Please cite these grants in any publication for which this software is used and send one reprint of published abstracts or articles to the address given below. Academic use is unrestricted. Software may be copied so long as this copyright notice is included.
Contact Information:
The National Simulation Resource, Director J. B. Bassingthwaighte, Department of Bioengineering, University of Washington, Seattle, WA 98195-5061


Rules and equations
- d(S2_out)/dt = Cout * time
- d(Area_in)/dt = Cin
- d(Area_out)/dt = Cout
- Tbar_in = {S2_in / Area_in if Area_in > 0; otherwise 0}
- Tbar_out = {S2_out / Area_out if Area_out > 0; otherwise 0}
- Tbar_sys = Tbar_out - Tbar_in
- d(C)/dt = Flow / Volume * (Cin - Cout)
- Cout = C
- Canalytic = C0 + (Cin - C0) * (1 - exp(Flow * time / Volume * (-1)))
- Q = Volume * C * 1000
- d(Qintegral)/dt = Flow * (Cin - Cout) * 1000
- d(S2_in)/dt = Cin * time

Parameters
Area_in = 0 mM*sec; Flow = 0.01 ml/sec; Cin mM; Qintegral nmol; C mM; S2_in = 0 mM*sec^2; Volume = 0.06 ml; Area_out = 0 mM*sec; C0 = 0 mM; S2_out = 0 mM*sec^2

Initial assignments
- C = C0
- Qintegral = Volume * C0 * 1000